Organism: Homo sapiens

Regulation collected from pathway and interaction resources:
1. PRKCA (Protein kinase C alpha type) inhibits [this gene product] [BEL-Large-Corpus, PhosphoNetworks, PhosphoSite, SIGNOR, iPTMnet, phosphoELM; PMID 10101032, 15107581, 15328002, 15212693]
2. CAMK2A (Calcium/calmodulin-dependent protein kinase type II subunit alpha) inhibits [this gene product] [PhosphoPoint, PhosphoSite, SIGNOR, iPTMnet, phosphoELM; PMID 10101032, 15107581]
3. GRK2 (G protein-coupled receptor kinase 2) acts on [this gene product] [PhosphoPoint, PhosphoSite, iPTMnet, phosphoELM; PMID 10101032, 15107581]
4. HDC (Histidine decarboxylase) activates [this gene product] [CellTalkDB, Fantom5, HPMR, Wang, iTALK; PMID 32196115, 1768863]
5. HDC complex acts on [this gene product] [CellChatDB, CellPhoneDB; PMID 10444208, 35378699]
6. PRKG1 (cGMP-dependent protein kinase 1) inhibits [this gene product] [PhosphoPoint, PhosphoSite, SIGNOR, iPTMnet, phosphoELM; PMID 10101032, 15107581]
7. IL6 (Interleukin-6) acts on [this gene product] [CellTalkDB; PMID 32103204]
8. PRKACA (cAMP-dependent protein kinase catalytic subunit alpha) inhibits [this gene product] [PhosphoSite, SIGNOR, iPTMnet, phosphoELM; PMID 15328002]
9. Signalling regulators without a cited paper, each acts on [this gene product]: PRKX, PRKY [PhosphoSite, phosphoELM]
10. AR (Androgen receptor) regulates transcription of [this gene product] [HTRIdb; PMID 20610535]
11. MYB (Transcriptional activator Myb) induces transcription of [this gene product] [ExTRI, TRRUST, DoRothEA confidence D; PMID 24535227]
12. NR3C1 (Glucocorticoid receptor) induces transcription of [this gene product] [ExTRI, NTNU.Curated, TRRUST, DoRothEA confidence D; PMID 24535227]
13. STAT5A (Signal transducer and activator of transcription 5A) induces transcription of [this gene product] [ExTRI, TRRUST, DoRothEA confidence D; PMID 24535227]
14. Transcription factors without a cited paper, each regulates transcription of [this gene product]: JUN [ReMap, RegNetwork, TRED, DoRothEA confidence B]
15. hsa-miR-192-5p targets the mRNA of [this gene product] [miRTarBase; PMID 19074876]
16. 774 acts on [this gene product] [CancerDrugsDB, Guide2Pharma; PMID 12065734, 12626648, 15206929, 16394198, 7925364]
17. 65820 inhibits [this gene product] [SIGNOR; PMID 18446005]
18. Phosphorylation at Thr140 by CAMK2A [KEA, PhosphoSite, SIGNOR, phosphoELM; PMID 15107581]
19. Phosphorylation at Thr142 by CAMK2A [KEA, PhosphoSite, phosphoELM; PMID 15107581]
20. Phosphorylation at Ser396 by PRKG1 [KEA, PhosphoSite, phosphoELM; PMID 15107581]; PRKCA [KEA, PhosphoSite, phosphoELM; PMID 15107581]; CAMK2A [KEA, PhosphoSite, phosphoELM; PMID 15107581]; PRKACA [SIGNOR; PMID 15328002]
21. Phosphorylation at Ser398 by PRKCA [BEL-Large-Corpus, KEA, PhosphoSite, SIGNOR, phosphoELM; PMID 10101032, 15107581, 15212693]; PRKG1 [KEA, PhosphoSite, SIGNOR, phosphoELM; PMID 10101032, 15107581]; GRK2 [KEA, PhosphoSite, phosphoELM; PMID 10101032, 15107581]; CAMK2A [KEA, PhosphoSite, SIGNOR, phosphoELM; PMID 10101032, 15107581]; PRKACA [PhosphoSite, SIGNOR, phosphoELM; PMID 15328002]; PRKX [PhosphoSite, phosphoELM]; PRKY [PhosphoSite, phosphoELM]
22. Phosphorylation at Thr478 by PRKCA [KEA, PhosphoNetworks, PhosphoSite, SIGNOR, phosphoELM; PMID 15107581]

Intercellular roles and location: cell surface, extracellular, intracellular, plasma membrane, plasma membrane transmembrane, receptor, transmembrane

Target: HRH1
Identifier: P35367
Protein name: Histamine H1 receptor